Pathway figure: Mitochondrial regulation in young and aged ovaries: Requires coordination of signaling networks, including the PI3K/AKT pathway, mTOR, AMPK, and sirtuins, in response to environmental or intracellular fluctuations
Paper: Comparative analysis of the use of autologous exosomes and platelet-derived growth factors in women with premature ovarian insufficiency and infertility: A prospective, randomized, observational, analytical study. Carmen Navarro, et al. Regen Ther. 2025 Dec;30(NA). PMC12268344, F2
Text mining of the figure suggests these Homo sapiens genes: SIRT3, MTOR, SIRT5, PDC, SIRT4

Caption: Mitochondrial regulation in young and aged ovaries: Requires coordination of signaling networks, including the PI3K/AKT pathway, mTOR, AMPK, and sirtuins, in response to environmental or intracellular fluctuations. In the young ovary there are sufficient nutrients and energy resources that, under hormonal effects and adequate vascularization conditions, activate anabolic regulation pathways; releasing growth factors with high affinity for the Protein Kinase receptors (RTK) of the follicular cells, which allows the phosphorylation of PI3K, with the activation of the mTORC1 and mTORC2 factors that stimulate the intracellular synthesis of lipids and proteins. Furthermore, Sirtuins (SIRT3 and SIRT4-SIRT5) are activated within the mitochondria, which regulate energy production by activating the Krebs Cycle and the metabolism of Pyruvate from glucose [12]
